Pathway: malonyl-CoA biosynthesis
Organism: Pseudomonas putida (strain GB-1)

Class: Lipid metabolism

Sub-pathway: malonyl-CoA from acetyl-CoA
Step 1 of 1: Acetyl-coenzyme A carboxylase carboxyl transferase subunit beta, gene accD (PputGB1_1530), UniProt B0KF95, EC 2.1.3.15
  N(6)-carboxybiotinyl-L-lysyl-[protein] + acetyl-CoA = N(6)-biotinyl-L-lysyl-[protein] + malonyl-CoA [RHEA:54728]
  Cofactors: Zn(2+)
  Location: Cytoplasm
  Evidence for the pathway: by sequence model
